MNXR168562: reaction in the MetaNetX namespace

Reaction: a 2-acyl-sn-glycero-3-phosphocholine + H2O = sn-glycerol 3-phosphocholine + a fatty acid
Not balanced or not checked.
Compounds:
- a 2-acyl-sn-glycero-3-phosphocholine (MNXM1108087; chebi:57875), C9H19NO7P*, charge 0, SMILES [*]C(=O)O[C@H](CO)COP(=O)([O-])OCC[N+](C)(C)C
- H2O (WATER; mnx:WATER), H2O, charge 0, SMILES [H]O[H]
- sn-glycerol 3-phosphocholine (MNXM1369256; chebi:16870), C8H20NO6P, charge 0, SMILES C[N+](C)(C)CCOP(=O)([O-])OC[C@H](O)CO
- a fatty acid (MNXM1371144; chebi:28868), CO2*, charge -1, SMILES [*]C(=O)[O-]

The same reaction in each source database:
- Rhea 44696: a 2-acyl-sn-glycero-3-phosphocholine + H2O = sn-glycerol 3-phosphocholine + a fatty acid + H(+)
